EC 1.1.1.350: ureidoglycolate dehydrogenase (NAD+) (BRENDA)
Reaction: (S)-ureidoglycolate + NAD+ = N-carbamoyl-2-oxoglycine + NADH + H+
Class: Oxidoreductases > Acting on the CH-OH group of donors > With NAD+ or NADP+ as acceptor
Synonyms: (S)-ureidoglycolate dehydrogenase, AllD, ureidoglycolate dehydrogenase
BRENDA pathways: allantoin degradation
KEGG pathways: Microbial metabolism in diverse environments; Purine metabolism
MetaCyc pathways: allantoin degradation IV (anaerobic)

Protein in Escherichia coli: studied in [Cusa 1999]; allD (P77555) [Kim 2012]
Natural substrates and products in Escherichia coli: (S)-ureidoglycolate + NAD+ -> oxalurate + NADH + H+ [Kim 2012]
Substrates and products in Escherichia coli: (S)-ureidoglycolate + NAD+ -> oxalurate + NADH + H+ [Cusa 1999]
Cofactors in Escherichia coli: NAD+ (the enzyme selectively utilizes NAD+ as a cofactor) [Kim 2012]
KM in Escherichia coli: 0.37 mM for NAD+ (mutant enzyme D141E, pH and temperature not specified in the publication) [Kim 2012]; 0.52 mM for NAD+ (mutant enzyme D141A, pH and temperature not specified in the publication) [Kim 2012]; 0.56 mM for NAD+ (wild type enzyme, pH and temperature not specified in the publication) [Kim 2012]; 0.65 mM for NAD+ (mutant enzyme H44A, pH and temperature not specified in the publication) [Kim 2012]; 0.81 mM for NAD+ (mutant enzyme D141N, pH and temperature not specified in the publication) [Kim 2012]; 0.93 mM for NAD+ (mutant enzyme M251A, pH and temperature not specified in the publication) [Kim 2012]; 1.06 mM for (S)-ureidoglycolate (wild type enzyme, pH and temperature not specified in the publication) [Kim 2012]; 1.26 mM for NAD+ (mutant enzyme Y52F, pH and temperature not specified in the publication) [Kim 2012]; 1.39 mM for NAD+ (mutant enzyme S140A, pH and temperature not specified in the publication) [Kim 2012]; 1.49 mM for NAD+ (mutant enzyme R259A, pH and temperature not specified in the publication) [Kim 2012]; 2.28 mM for NAD+ (mutant enzyme S43A, pH and temperature not specified in the publication) [Kim 2012]; 5.27 mM for (S)-ureidoglycolate (mutant enzyme D141A, pH and temperature not specified in the publication) [Kim 2012]; 5.84 mM for (S)-ureidoglycolate (mutant enzyme D141N, pH and temperature not specified in the publication) [Kim 2012]; 10.75 mM for (S)-ureidoglycolate (mutant enzyme S43A, pH and temperature not specified in the publication) [Kim 2012]; 11.47 mM for (S)-ureidoglycolate (mutant enzyme R259A, pH and temperature not specified in the publication) [Kim 2012]; 12.38 mM for (S)-ureidoglycolate (mutant enzyme S140A, pH and temperature not specified in the publication) [Kim 2012]; 13.15 mM for (S)-ureidoglycolate (mutant enzyme M251A, pH and temperature not specified in the publication) [Kim 2012]; 14.13 mM for (S)-ureidoglycolate (mutant enzyme D141E, pH and temperature not specified in the publication) [Kim 2012]; 16.82 mM for (S)-ureidoglycolate (mutant enzyme Y52F, pH and temperature not specified in the publication) [Kim 2012]; 16.94 mM for (S)-ureidoglycolate (mutant enzyme H44A, pH and temperature not specified in the publication) [Kim 2012]
kcat in Escherichia coli: 0.02 s-1 for NAD+ (mutant enzyme S140A, pH and temperature not specified in the publication) [Kim 2012]; 0.87 s-1 for NAD+ (mutant enzyme D141E, pH and temperature not specified in the publication) [Kim 2012]; 1.03 s-1 for NAD+ (mutant enzyme H44A, pH and temperature not specified in the publication) [Kim 2012]; 1.06 s-1 for NAD+ (mutant enzyme D141A, pH and temperature not specified in the publication) [Kim 2012]; 1.29 s-1 for (S)-ureidoglycolate (mutant enzyme S140A, pH and temperature not specified in the publication) [Kim 2012]; 1.37 s-1 for (S)-ureidoglycolate (mutant enzyme S43A, pH and temperature not specified in the publication) [Kim 2012]; 1.47 s-1 for NAD+ (mutant enzyme D141N, pH and temperature not specified in the publication) [Kim 2012]; 1.62 s-1 for (S)-ureidoglycolate (mutant enzyme D141A, pH and temperature not specified in the publication) [Kim 2012]; 1.67 s-1 for (S)-ureidoglycolate (mutant enzyme D141E, pH and temperature not specified in the publication) [Kim 2012]; 1.76 s-1 for (S)-ureidoglycolate (mutant enzyme H44A, pH and temperature not specified in the publication) [Kim 2012]; 1.9 s-1 for NAD+ (mutant enzyme Y52F, pH and temperature not specified in the publication) [Kim 2012]; 1.92 s-1 for (S)-ureidoglycolate (mutant enzyme Y52F, pH and temperature not specified in the publication) [Kim 2012]; 1.97 s-1 for (S)-ureidoglycolate (mutant enzyme D141N, pH and temperature not specified in the publication) [Kim 2012]; 2.51 s-1 for NAD+ (mutant enzyme S43A, pH and temperature not specified in the publication) [Kim 2012]; 9.29 s-1 for NAD+ (mutant enzyme R259A, pH and temperature not specified in the publication) [Kim 2012]; 11.98 s-1 for (S)-ureidoglycolate (mutant enzyme R259A, pH and temperature not specified in the publication) [Kim 2012]; 30.65 s-1 for NAD+ (mutant enzyme M251A, pH and temperature not specified in the publication) [Kim 2012]; 45.98 s-1 for (S)-ureidoglycolate (mutant enzyme M251A, pH and temperature not specified in the publication) [Kim 2012]; 57.06 s-1 for (S)-ureidoglycolate (wild type enzyme, pH and temperature not specified in the publication) [Kim 2012]; 62.39 s-1 for NAD+ (wild type enzyme, pH and temperature not specified in the publication) [Kim 2012]
kcat/KM in Escherichia coli: 0.01 mM-1 s-1 for NAD+ (mutant enzyme S140A, pH and temperature not specified in the publication) [Kim 2012]; 0.1 mM-1 s-1 for (S)-ureidoglycolate (mutant enzyme H44A, pH and temperature not specified in the publication) [Kim 2012]; 0.1 mM-1 s-1 for (S)-ureidoglycolate (mutant enzyme S140A, pH and temperature not specified in the publication) [Kim 2012]; 0.11 mM-1 s-1 for (S)-ureidoglycolate (mutant enzyme Y52F, pH and temperature not specified in the publication) [Kim 2012]; 0.12 mM-1 s-1 for (S)-ureidoglycolate (mutant enzyme D141E, pH and temperature not specified in the publication) [Kim 2012]; 0.13 mM-1 s-1 for (S)-ureidoglycolate (mutant enzyme S43A, pH and temperature not specified in the publication) [Kim 2012]; 0.31 mM-1 s-1 for (S)-ureidoglycolate (mutant enzyme D141A, pH and temperature not specified in the publication) [Kim 2012]; 0.34 mM-1 s-1 for (S)-ureidoglycolate (mutant enzyme D141N, pH and temperature not specified in the publication) [Kim 2012]; 1.04 mM-1 s-1 for (S)-ureidoglycolate (mutant enzyme R259A, pH and temperature not specified in the publication) [Kim 2012]; 1.1 mM-1 s-1 for NAD+ (mutant enzyme S43A, pH and temperature not specified in the publication) [Kim 2012]; 1.51 mM-1 s-1 for NAD+ (mutant enzyme Y52F, pH and temperature not specified in the publication) [Kim 2012]; 1.6 mM-1 s-1 for NAD+ (mutant enzyme H44A, pH and temperature not specified in the publication) [Kim 2012]; 1.81 mM-1 s-1 for NAD+ (mutant enzyme D141N, pH and temperature not specified in the publication) [Kim 2012]; 2.04 mM-1 s-1 for NAD+ (mutant enzyme D141A, pH and temperature not specified in the publication) [Kim 2012]; 2.35 mM-1 s-1 for NAD+ (mutant enzyme D141E, pH and temperature not specified in the publication) [Kim 2012]; 3.49 mM-1 s-1 for (S)-ureidoglycolate (mutant enzyme M251A, pH and temperature not specified in the publication) [Kim 2012]; 6.23 mM-1 s-1 for NAD+ (mutant enzyme R259A, pH and temperature not specified in the publication) [Kim 2012]; 32.9 mM-1 s-1 for NAD+ (mutant enzyme M251A, pH and temperature not specified in the publication) [Kim 2012]; 54.3 mM-1 s-1 for (S)-ureidoglycolate (wild type enzyme, pH and temperature not specified in the publication) [Kim 2012]; 110 mM-1 s-1 for NAD+ (wild type enzyme, pH and temperature not specified in the publication) [Kim 2012]
Variants in Escherichia coli: D141A (the mutant shows strongly reduced catalytic efficiency compared to the wild type enzyme) [Kim 2012]; D141E (the mutant shows strongly reduced catalytic efficiency compared to the wild type enzyme) [Kim 2012]; D141N (the mutant shows strongly reduced catalytic efficiency compared to the wild type enzyme) [Kim 2012]; H16A (inactive) [Kim 2012]; H44A (the mutant shows strongly reduced catalytic efficiency compared to the wild type enzyme) [Kim 2012]; M251A (the mutant shows strongly reduced catalytic efficiency compared to the wild type enzyme) [Kim 2012]; R259A (in the mutant enzyme R259A, the kcat value is approximately 21% that of the wild type enzyme, with about an 11fold increase in Km) [Kim 2012]; R48A (inactive) [Kim 2012]; S140A (the mutant shows strongly reduced catalytic efficiency compared to the wild type enzyme) [Kim 2012]; S43A (the mutant shows strongly reduced catalytic efficiency compared to the wild type enzyme) [Kim 2012]; Y52F (the mutant shows strongly reduced catalytic efficiency compared to the wild type enzyme) [Kim 2012]
Subunits in Escherichia coli: homodimer [Kim 2012]
Crystal structure in Escherichia coli: apo form, in a binary complex with NADH cofactor, and in a ternary complex with NADH and glyoxylate, hanging drop vapor diffusion method, using 0.1 M MES (pH 6.0) and 4.0 M NaCl, at 22°C [Kim 2012]
Cloning in Escherichia coli: expressed in Escherichia coli BL21(DE3) cells [Kim 2012]
Purification in Escherichia coli: immobilized metal affinity chromatography [Kim 2012]
Names used in Escherichia coli: AllD [Cusa 1999, Kim 2012]; ureidoglycolate dehydrogenase [Cusa 1999]; (S)-ureidoglycolate dehydrogenase [Kim 2012]

Protein in Escherichia coli ECL1: studied in [Cusa 1999]
Substrates and products in Escherichia coli ECL1: (S)-ureidoglycolate + NAD+ -> oxalurate + NADH + H+ [Cusa 1999]

References:
[Cusa 1999] Cusa, E.; Obradors, N.; Baldoma, L.; Badia, J.; Aguilar, J. Genetic analysis of a chromosomal region containing genes required for assimilation of allantoin nitrogen and linked glyoxylate metabolism in Escherichia coli (1999), J. Bacteriol., 181, 7479-7484.
[Kim 2012] Kim, M.I.; Shin, I.; Cho, S.; Lee, J.; Rhee, S. Structural and functional insights into (S)-ureidoglycolate dehydrogenase, a metabolic branch point enzyme in nitrogen utilization (2012), PLoS ONE, 7, e52066.